Relations of Homo sapiens ENO3 in Comparative Toxicogenomics Database, through Pathway Commons
This database curates links between chemicals and genes. Its gene-to-gene pairs are inferred by rule, often only because both genes are linked to the same chemical, so the cited papers may not show a direct effect.

ENO3 has its expression controlled by INS [PMID 28628672]; NOG [PMID 27188386]; TNF [PMID 30547786].
ENO3 is affected by 17beta-estradiol [PMID 15757668, 19484750, 31614463, 32145629]; 2,3,7,8-tetrachlorodibenzodioxine [PMID 21354282, 21632981, 32109520, 34747641]; 3-isobutyl-1-methyl-7H-xanthine [PMID 28628672]; 4,4'-sulfonyldiphenol [PMID 28628672]; 5-aza-2'-deoxycytidine [PMID 23300844]; FR900359 [PMID 37730182]; N(alpha)-methyl-L-tryptophan [PMID 31054353]; Resveratrol [PMID 15582268]; aflatoxin B1 [PMID 23630614, 27153756]; aristolochic acid A [PMID 33212167]; atrazine [PMID 22378314]; benzo[a]pyrene [PMID 21632981, 21715664, 22228805, 23735875, 26238291, 27901495]; bis(2-ethylhexyl) phthalate [PMID 31163220]; bisphenol A [PMID 30903817, 31121516, 32145629, 37567409]; butanal [PMID 26079696]; cadmium dichloride [PMID 26220685]; carbamazepine [PMID 25979313]; cisplatin [PMID 23300844, 27392435]; clozapine [PMID 34122009]; copper(II) sulfate [PMID 19549813]; cyclosporin A [PMID 21632981, 25562108, 27989131]; cytarabine [PMID 21198554]; daidzein [PMID 15757668]; dexamethasone [PMID 28628672]; diazinon [PMID 22964155].
ENO3 is affected by dinophysistoxin 1 [PMID 28939011]; dorsomorphin [PMID 27188386]; doxorubicin [PMID 29803840]; entinostat [PMID 27188386]; genistein [PMID 15757668]; glycidyl methacrylate [PMID 36641056]; hexadecanoic acid [PMID 30547786]; indometacin [PMID 28628672]; ivermectin [PMID 32959892]; methotrexate [PMID 24449571]; niclosamide [PMID 22576131]; obeticholic acid [PMID 27939613]; oleic acid [PMID 30547786]; p-chloromercuribenzoic acid [PMID 26272509, 27188386]; perfluorohexanesulfonic acid [PMID 25812627]; perfluorooctane-1-sulfonic acid [PMID 25812627]; perfluorooctanoic acid [PMID 23427857, 25812627]; phenylmercury acetate [PMID 26272509, 27188386]; propanal [PMID 26079696]; sodium arsenite [PMID 23648393, 34032870]; sulforaphane [PMID 31838189]; sunitinib [PMID 31533062]; temozolomide [PMID 31758290]; thapsigargin [PMID 22378314]; thimerosal [PMID 27188386].
ENO3 is affected by trichostatin A [PMID 15901671, 24935251, 26272509, 27188386]; triclosan [PMID 30510588]; tris(2-butoxyethyl) phosphate [PMID 29024780]; urethane [PMID 28818685]; valproic acid [PMID 15901671, 26272509, 27188386, 28001369]; volatile organic compound [PMID 20823639]; vorinostat [PMID 27188386]; zinc sulfate [PMID 25162517].